Automatic matches of the figure's words to Homo sapiens gene names (unchecked): APC, PTEN, FAS, NPL, CAT, MYC, SOX4, CD44, ATM

Caption: The microRNAs in the red box indicates co-deregulated microRNA genes in our list. The DE microRNAs identified from meta-analysis were mapped to “microRNAs in cancer” pathway (KEGG-ID: hsa05206) by using the KEGG mapper web tool.
Paper: Meta-analysis of miRNA expression profiles for prostate cancer recurrence following radical prostatectomy. Elnaz Pashaei, et al. PLoS One. 2017;12(6):e0179543. PMC5484492, F4
Pathway figure: microRNAs in cancer
